Regulog: ModE - Ralstonia
Species: Ralstonia
Database: RegPrecise 3
Biological process: Molybdenum homeostasis
Effector: Molybdate
Regulator family: ModE
Regulator type: Transcription factor
Regulation mode: repressor
Genomes: Cupriavidus taiwanensis (3 genes); Ralstonia eutropha JMP134 (3 genes); Ralstonia metallidurans CH34 (4 genes); Ralstonia solanacearum GMI1000 (1 genes); Ralstonia eutropha H16 (3 genes); Ralstonia pickettii 12J (3 genes)
Most common sites: CGCGCTATATACAGACGTATATTGCGCC, CTCGCTATATACAGCCTTATATTGCGCC, GGCGTTATATACGTGGTTATATTGCGAT, TGCGCTATATACCCGCTTATATTGCGCG, GGCGTTATATCGGCCCGTATATTACGAT, AGCGCTATATACAGACGTATATTGCGCG

Regulated gene orthologs, most conserved first:
- modA (Molybdenum ABC transporter, periplasmic molybdenum-binding protein ModA (TC 3.A.1.8.1)): 6 of 6 genomes (RALTA_A0633, Reut_A0634, Rmet_0571, RSp0106, H16_A0677, Rpic_3851)
- modB (Molybdenum transport system permease protein ModB (TC 3.A.1.8.1)): 5 of 6 genomes (RALTA_A0632, Reut_A0633, Rmet_0570, H16_A0676, Rpic_4222)
- modC (Molybdenum transport ATP-binding protein ModC (TC 3.A.1.8.1)): 5 of 6 genomes (RALTA_A0631, Reut_A0632, Rmet_0569, H16_A0675, Rpic_4221)
- nifQ (iron-molybdenum cofactor biosynthesis protein NifQ): 1 of 6 genomes (Rmet_4126)
